Organism: Mus musculus

Receptors in cell-cell communication lists:
- Tnfrsf8 (Tumor necrosis factor receptor superfamily member 8): listed by Baccin 2020, Cain 2020, CellChatDB v2, CellTalkDB, ConnectomeDB2025, LIANA mouse consensus, NicheNet v1, OmniPath ligrecextra, Skelly 2018, Yuzwa 2016; CD30 signalling; secreted signaling; KEGG: mmu04060; inferred from the human pair; stimulation; Cytokine; membrane ligand; curators' verdict: not expressed; PMID 8391931, 11754357, 11239407, 10768840

Ligand: Tnfsf8
Protein name: Tumor necrosis factor ligand superfamily member 8